Clozapine
Cricetulus griseus, Comparative Toxicogenomics Database, MeSH D003024

Effects on cell and tissue processes:
- Clozapine results in decreased cellular respiration, in CHO Cells (PMID 33166605)
